Caption: Integrin/integrin linked kinase (ILK) signaling pathway showing localization of ILK in the focal adhesion (FA) complex, and vital downstream targets known to affect cell morphology, proliferation, migration, adhesion, and assembly of extracellular matrix (ECM) proteins.
Paper: Integrin Linked Kinase (ILK) and its Role in Liver Pathobiology. Nicole Martucci, et al. Gene Expr. 2021;20(3):201-207. PMC8201652, F1
Pathway figure: Integrin Linked Kinase (ILK) and its Role in Liver Pathobiology
